EC 1.2.1.106: [amino-group carrier protein]-5-phospho-L-glutamate reductase (BRENDA)
Reaction: an [amino-group carrier protein]-C-terminal-gamma-(L-glutamate 5-semialdehyde-2-yl)-L-glutamate + phosphate + NADP+ = an [amino-group carrier protein]-C-terminal-gamma-(5-phospho-L-glutamyl)-L-glutamate + NADPH + H+
Class: Oxidoreductases > Acting on the aldehyde or oxo group of donors > With NAD+ or NADP+ as acceptor
Synonyms: lysY, Saci_0750, TK0277, [LysW]-L-2-aminoadipate/[LysW]-L-glutamate phosphate reductase
MetaCyc pathways: L-arginine biosynthesis IV (archaea)

Yoshida, A.; Tomita, T.; Atomi, H.; Kuzuyama, T.; Nishiyama, M. Lysine biosynthesis of Thermococcus kodakarensis with the capacity to function as an ornithine biosynthetic system (2016), J. Biol. Chem., 291, 21630-21643 .
Organisms: Thermococcus kodakarensis, Thermococcus kodakarensis ATCC BAA-918
Protein: lysY (Q5JFW1) [Thermococcus kodakarensis, Thermococcus kodakarensis ATCC BAA-918]
Substrates and products: [amino-group carrier protein LysW]-C-terminal-gamma-(alpha-aminoadipate) phosphate + NADPH + H+ <=> [amino-group carrier protein LysW]-C-terminal-gamma-aminoadipic semialdehyde + phosphate + NADP+ [Thermococcus kodakarensis, Thermococcus kodakarensis ATCC BAA-918]
Cloning: expression in Escherichia coli [Thermococcus kodakarensis]
Names used: lysY [Thermococcus kodakarensis]; TK0277 [Thermococcus kodakarensis]; [LysW]-L-2-aminoadipate/[LysW]-L-glutamate phosphate reductase [Thermococcus kodakarensis]

Ouchi, T.; Tomita, T.; Horie, A.; Yoshida, A.; Takahashi, K.; Nishida, H.; Lassak, K.; Taka, H.; Mineki, R.; Fujimura, T.; Kosono, S.; Nishiyama, C.; Masui, R.; Kuramitsu, S.; Albers, S.V.; Kuzuyama, T.; Nishiyama, M. Lysine and arginine biosyntheses mediated by a common carrier protein in Sulfolobus (2013), Nat. Chem. Biol., 9, 277-283 .
Organisms: Sulfolobus acidocaldarius, Sulfolobus acidocaldarius DSM 639
Protein: lysY (Q4JAQ3) [Sulfolobus acidocaldarius, Sulfolobus acidocaldarius DSM 639]
Function: physiological function (in Sulfolobus acidocaldarius, after LysW modification, alpha-aminoadipate and glutamate are converted to lysine and ornithine, respectively, by a single set of enzymes with dual functions. LyxY cataxadlyzes the phosphorylation of LysW-modified alpha-aminoadipate (cf. EC 1.2.1.103) and glutamate) [Sulfolobus acidocaldarius]
Names used: lysY [Sulfolobus acidocaldarius]; Saci_0750 [Sulfolobus acidocaldarius]; [LysW]-L-2-aminoadipate/[LysW]-L-glutamate phosphate reductase [Sulfolobus acidocaldarius]

Shimizu, T.; Tomita, T.; Kuzuyama, T.; Nishiyama, M. Crystal structure of the LysY.LysW complex from Thermus thermophilus (2016), J. Biol. Chem., 291, 9948-9959 .
Organisms: Thermus thermophilus
Protein: lysY (O50146) (cf. EC 1.2.1.103)
Natural substrates and products: [amino-group carrier protein LysW]-C-terminal-gamma-(alpha-aminoadipate) phosphate + NADPH + H+ <=> [amino-group carrier protein LysW]-C-terminal-gamma-aminoadipic semialdehyde + phosphate + NADP+; [amino-group carrier protein LysW]-C-terminal-gamma-aminoadipic semialdehyde + phosphate + NADP+ <=> [amino-group carrier protein LysW]-C-terminal-gamma-(alpha-aminoadipate) phosphate + NADPH + H+
Cofactors: no cofactor: NADH; NADP+; NADPH
KM: 0.0098 mM for [amino-group carrier protein LysW]-C-terminal-gamma-aminoadipic semialdehyde (pH 9.5, 60°C); 0.014 mM for NADP+ (pH 9.5, 60°C); 12 mM for phosphate (pH 9.5, 60°C)
kcat: 0.96 s-1 for [amino-group carrier protein LysW]-C-terminal-gamma-aminoadipic semialdehyde (pH 9.5, 60°C); 1.1 s-1 for phosphate (pH 9.5, 60°C); 1.2 s-1 for NADP+ (pH 9.5, 60°C)
kcat/KM: 0.0089 mM-1 s-1 for phosphate (pH 9.5, 60°C); 81 mM-1 s-1 for NADP+ (pH 9.5, 60°C); 98 mM-1 s-1 for [amino-group carrier protein LysW]-C-terminal-gamma-aminoadipic semialdehyde (pH 9.5, 60°C)
Specific activity: 10.1 µmol/min/mg (NADPH oxidation, pH 8, 60°C)
Function: metabolism (for lysine biosynthesis, amino group-carrier protein LysW-gamma-aminoadipic acid is phosphorylated by LysZ to form LysW-gamma-aminoadipic acid phosphate, which is subsequently reduced to LysW-gamma-aminoadipic semialdehyde through a reaction catalyzed by LysY)
Crystal structure: structures of LysY complexed with amino group-carrier protein LysW-gamma-aminoadipic semialdehyde and LysW-gamma-alpha-aminoadipate, respectively. In both structures, the globular domain of LysW is recognized by positively charged residues on helix 9 and the beta11-alpha10 loop of LysY through conformational changes
Names used: lysY